Gelsolin-induced epithelial cell invasion is dependent on Ras–Rac signaling
Gelsolin-induced epithelial cell invasion is dependent on Ras–Rac signaling. Veerle De Corte, et al. EMBO J. 2002 Dec 16;21(24):6781-6790. PMC139100, F8

Fig. 8. Schematic overview of the signal transduction pathway leading to gelsolin-induced invasion. Arrows and arcs point to activation and inactivation/blocking, respectively. Open and closed circles indicate pharmacological inhibitors (shaded) and transfection with dominant-negative constructs (dotted lines). Asterisks indicate Ras effector mutants. The crossed arrow means that this pathway is not implicated. The dotted arrow indicates direct binding. The thick arrow points to parallel or branching pathways. For details, see Discussion.

Candidate Homo sapiens genes, from OCR of the figure and alias matching: SOS1, RAC1, PIP5K1A, ARF6, PLD2, PLD1
